TRPV1 channel in spermatozoa is a molecular target for ROS-mediated sperm dysfunction and differentially expressed in both natural and ART pregnancy failure
TRPV1 channel in spermatozoa is a molecular target for ROS-mediated sperm dysfunction and differentially expressed in both natural and ART pregnancy failure. Nirlipta Swain, et al. Front Cell Dev Biol. 2022;10:867057. PMC9538505, F11

Ingenuity pathway analysis of the top disease and function networks affected by TRPV1 in conjunction with curated DEPs known to be associated with pregnancy outcome post ART a. Network 1: Cell death and survival, cellular compromise, hematological disease, embryonic development, and centered around TRPV1. Lines: interactions and arrowheads: directionality. The network was overlaid with the associated functions and diseases.

Text mining of the figure suggests these Homo sapiens genes: ALB, XPO1, ANXA1, VCP, APOE, TFAM, SRPK1, SFN, ATP1B3, B2M, SDHB, CALU, CDC34, CLU, DDB1, ENO1, PKM, GAPDH, PDIA3, GDF15, GOT1, MPO, KRT13, MICOS10, MIF
Text mining of the figure suggests these Mus musculus genes: Alb, Xpo1, Anxa1, Vcp, Apoe, Tfam, Srpk1, Sfn, Atp1b3, B2m, Sdhb, Calu, Cdc34, Clu, Psmb5, Ddb1, Eno1, Pkm, Gapdh, Pdia3, Gdf15, Got1, Mpo, Krt13, Micos10, Mif
